Reaction: L-PGDS (MNXM1100157) + Amyloid-beta protein 40 (MNXM1100172) = Enzyme-ligand complex (MNXM162296)
Not balanced or not checked.
Compounds:
- L-PGDS (MNXM1100157; sabiorkM:31010)
- Amyloid-beta protein 40 (MNXM1100172; sabiorkM:31036)
- Enzyme-ligand complex (MNXM162296; sabiorkM:29030)

The same reaction in each source database:
- SABIO-RK: L-PGDS + Amyloid-beta protein 40 = Enzyme-ligand complex

Names: prostaglandin-D synthase
EC numbers: 5.3.99.2 (prostaglandin-D synthase)
Source identifiers: SABIO-RK 15023
MetaNetX MNXR172809
